# ACAD8, acyl-CoA dehydrogenase family, member 8 (Homo sapiens)

Lipid-related gene in the LIPID MAPS Proteome Database (LMP001128). Gene ID 27034. UniProt Q9UKU7.

Synonyms: ACAD-8; ARC42
Alternate names: isobutyryl-CoA dehydrogenase, mitochondrial; activator-recruited cofactor 42 kDa component; acyl-Coenzyme A dehydrogenase family, member 8
Map Location: 11q25
EC Number: 1.3.99.-
Summary: This gene encodes a member of the acyl-CoA dehydrogenase family of enzymes that catalyze the dehydrogenation of acyl-CoA derivatives in the metabolism of fatty acids or branch chained amino acids. The encoded protein is a mitochondrial enzyme that functions in catabolism of the branched-chain amino acid valine. Defects in this gene are the cause of isobutyryl-CoA dehydrogenase deficiency.[provided by RefSeq, Nov 2009]
Catalytic Activity: Isobutyryl-CoA + ETF = methylacrylyl-CoA + reduced ETF.
Cofactor: Name=FAD; Xref=ChEBI
Disease: Isobutyryl-CoA dehydrogenase deficiency (IBDD) [MIM
Function: Has very high activity toward isobutyryl-CoA. Is an isobutyryl-CoA dehydrogenase that functions in valine catabolism. Plays a role in transcriptional coactivation within the ARC complex.
Pathway: Amino-acid degradation; L-valine degradation.
Similarity: Belongs to the acyl-CoA dehydrogenase family.
Subcellular Location: Mitochondrion .
Subunit: Homotetramer, formed by a dimer of dimers. Subunit of the large multiprotein complex ARC/DRIP. {ECO
Tissue Specificity: Detected at comparable levels in all tissues examined (heart, lung, brain, skeletal muscle, pancreas and placenta). Weakly expressed in liver and kidney.
KEGG pathways: Metabolic pathways; Valine, leucine and isoleucine degradation
BioCyc pathways: valine degradation I
Reactome pathways: Branched-chain amino acid catabolism
GO function: acyl-CoA dehydrogenase activity (EXP); flavin adenine dinucleotide binding (IEA)
GO process: branched-chain amino acid catabolic process (TAS); cellular nitrogen compound metabolic process (TAS); lipid metabolic process (TAS); regulation of transcription, DNA-templated (IEA); small molecule metabolic process (TAS); transcription, DNA-templated (IEA); valine catabolic process (IEA)
GO component: mitochondrial matrix (TAS)
Domains: Acyl-CoA dehydrogenase, conserved site; Acyl-CoA dehydrogenase/oxidase C-terminal; Acyl-CoA dehydrogenase/oxidase, N-terminal; Acyl-CoA dehydrogenase/oxidase, N-terminal and middle domain; Acyl-CoA oxidase/dehydrogenase, central domain